Organism: Escherichia coli O9:H4 (strain HS)

Sub-pathway: sulfite from sulfate
Step 1 of 3: Sulfate adenylyltransferase subunit 2, gene cysD (EcHS_A2890), UniProt A8A3N1, EC 2.7.7.4
  sulfate + ATP + H(+) = adenosine 5'-phosphosulfate + diphosphate [RHEA:18133]
  Evidence for the pathway: by sequence model
Step 1 of 3: Sulfate adenylyltransferase subunit 1, gene cysN (EcHS_A2889), UniProt A8A3N0, EC 2.7.7.4
  sulfate + ATP + H(+) = adenosine 5'-phosphosulfate + diphosphate [RHEA:18133]
  Evidence for the pathway: by sequence model
Step 2 of 3: Adenylyl-sulfate kinase, gene cysC (EcHS_A2888), UniProt A8A3M9, EC 2.7.1.25
  adenosine 5'-phosphosulfate + ATP = 3'-phosphoadenylyl sulfate + ADP + H(+) [RHEA:24152]
  Function: Catalyzes the synthesis of activated sulfate.
  Evidence for the pathway: by sequence model
Step 3 of 3: Phosphoadenosine 5'-phosphosulfate reductase, gene cysH (EcHS_A2902), UniProt A8A3P3, EC 1.8.4.8
  [thioredoxin]-disulfide + sulfite + adenosine 3',5'-bisphosphate + 2 H(+) = [thioredoxin]-dithiol + 3'-phosphoadenylyl sulfate [RHEA:11724]
  Location: Cytoplasm
  Evidence for the pathway: by sequence model

Sub-pathway: hydrogen sulfide from sulfite (NADPH route)
Step 1 of 1: Sulfite reductase [NADPH] hemoprotein beta-component, gene cysI (EcHS_A2903), UniProt A8A3P4, EC 1.8.1.2
  hydrogen sulfide + 3 NADP(+) + 3 H2O = sulfite + 3 NADPH + 4 H(+) [RHEA:13801]
  Cofactors: siroheme, [4Fe-4S] cluster
  Function: Component of the sulfite reductase complex that catalyzes the 6-electron reduction of sulfite to sulfide. This is one of several activities required for the biosynthesis of L-cysteine from sulfate.
  Evidence for the pathway: by sequence model
Step 1 of 1: Sulfite reductase [NADPH] flavoprotein alpha-component, gene cysJ (EcHS_A2904), UniProt A8A3P5, EC 1.8.1.2
  hydrogen sulfide + 3 NADP(+) + 3 H2O = sulfite + 3 NADPH + 4 H(+) [RHEA:13801]
  Cofactors: FAD, FMN
  Function: Component of the sulfite reductase complex that catalyzes the 6-electron reduction of sulfite to sulfide. This is one of several activities required for the biosynthesis of L-cysteine from sulfate. The flavoprotein component catalyzes the electron flow from NADPH -> FAD -> FMN to the hemoprotein component.
  Evidence for the pathway: by sequence model

Pathway: hydrogen sulfide biosynthesis (sulfur metabolism) in Escherichia coli O9:H4 (strain HS).
